BBM regulon
Arabidopsis thaliana, ATRM (Arabidopsis Transcriptional Regulatory Map)

Regulator gene: AT5G17430, Integrase-type DNA-binding superfamily protein

Activated targets (3):
- HDA3 (AT3G44750), histone deacetylase 3: PMID 15144374
- HD2C (AT5G03740), histone deacetylase 2C: PMID 15144374
- HD2B (AT5G22650), histone deacetylase 2B: PMID 15144374
